Caption: The simplified pathway of starch metabolism. The numbers in the rectangles are enzyme codes, all the enzymes are identified in the transcriptome, the arrows show the direction of enzyme-catalyzed reaction; enzymes up-regulated on 0.5-h of stress are highlighted by light orange; enzymes up-regulated on 1-h of stress are highlighted by orange, enzymes up-regulated on 0.5-h of stress were also up-regulated on 1-h of stress; enzymes up-regulated on 2-h of stress are highlighted by red, enzymes up-regulated on 0.5-h and 1-h of stress were also up-regulated on 2-h of stress
Paper: Transcriptomic profiles of Dunaliella salina in response to hypersaline stress. Qinghua He, et al. BMC Genomics. 2020;21:115. PMC6998148, F3
Pathway figure: Simplified pathway of starch metabolism
